A lipid-related gene of Caenorhabditis elegans (LIPID MAPS Proteome Database).

EC Number: 2.1.1.-
Function: Catalyzes the methyl transfer from S-adenosyl-methionine to the C-4 of cholesterol and other sterols. May irreversibly shunt sterols away from dafachronic acid production. Dafachronic acids bind directly to the nuclear hormone receptor (NHR) daf-12, suppressing dauer formation and inducing reproductive growth. {ECO:0000269 PubMed:19531354}.
Similarity: Belongs to the class I-like SAM-binding methyltransferase superfamily. Erg6/SMT family. {ECO:0000255 PROSITE-ProRule:PRU01022}.
GO function: S-adenosylmethionine-dependent methyltransferase activity (IMP)
GO process: cholesterol metabolic process (IEA); macromolecule methylation (IMP); regulation of dauer larval development (IMP)
Domains: Methyltransferase type 11; S-adenosyl-L-methionine-dependent methyltransferase

This is H14E04.1, Protein H14E04.1 (Caenorhabditis elegans).